Pathway: iron-sulfur cluster biosynthesis
Organism: Anaeromyxobacter sp. (strain Fw109-5)

Class: Cofactor biosynthesis

Member: Cysteine desulfurase IscS, gene iscS (Anae109_0637), UniProt A7H804, EC 2.8.1.7
  (sulfur carrier)-H + L-cysteine = (sulfur carrier)-SH + L-alanine [RHEA:43892]
  Cofactors: pyridoxal 5'-phosphate
  Location: Cytoplasm
  Function: Master enzyme that delivers sulfur to a number of partners involved in Fe-S cluster assembly, tRNA modification or cofactor biosynthesis. Catalyzes the removal of elemental sulfur atoms from cysteine to produce alanine. Functions as a sulfur delivery protein for Fe-S cluster synthesis onto IscU, an Fe-S scaffold assembly protein, as well as other S acceptor proteins.
  Evidence for the pathway: by sequence model
